macrophomene synthase
Rhea reaction RHEA:77967

Enzyme classification: EC 4.2.3.221, macrophomene synthase
Equation: all-trans-hexaprenyl diphosphate = macrophomene + diphosphate
Left side:
- all-trans-hexaprenyl diphosphate [all-trans-hexaprenyl diphosphate(3−)]: CHEBI:58179; formula C30H49O7P2, charge -3; SMILES CC(C)=CCC/C(C)=C/CC/C(C)=C/CC/C(C)=C/CC/C(C)=C/CC/C(C)=C/COP(=O)([O-])OP(=O)([O-])[O-]
Right side:
- macrophomene: CHEBI:192980; formula C30H48, charge 0; SMILES C/C1=C\CC/C(C)=C/CC/C(C)=C/[C@@H]2[C@@H](CC/C(C)=C/CC/C(C)=C/CC1)C2(C)C
- diphosphate [diphosphate(3−)]: CHEBI:33019; formula HO7P2, charge -3; SMILES O=P([O-])([O-])OP(=O)([O-])O
Reaction SMILES (left to right): CC(C)=CCC/C(C)=C/CC/C(C)=C/CC/C(C)=C/CC/C(C)=C/CC/C(C)=C/COP(=O)([O-])OP(=O)([O-])[O-]>>[H][C@@]12/C=C(\C)CC/C=C(\C)CC/C=C(\C)CC/C=C(\C)CC/C=C(\C)CC[C@@]1([H])C2(C)C.O=P([O-])([O-])OP(=O)([O-])O
Status: approved, chemically balanced.
Cross-references: MetaCyc RXN-24154

Enzymes curated in Swiss-Prot (1 proteins, 1 organisms):
- Macrophomina phaseolina (strain MS6) (Charcoal rot fungus): MPH_02178, Macrophomene synthase (K2SUY0; physiological direction left-to-right; experimental; PMID:35650436)

Literature: PMID:35650436
